MNXR178213: RXN-1024.c

Reaction: NAD(P) + Primary-Alcohols = NAD(P)H + a fatty aldehyde
Not balanced or not checked.
Compounds:
- NAD(P) (MNXM137; metacycM:NAD-P-OR-NOP), C21H25N7O14P2*, charge -1, SMILES [*]O[C@@H]1[C@H](O)[C@@H](COP(=O)([O-])OP(=O)([O-])OC[C@H]2O[C@@H]([N+]3=CC=CC(C(N)=O)=C3)[C@H](O)[C@@H]2O)O[C@H]1N1C=NC2=C(N)N=CN=C21
- Primary-Alcohols (MNXM680779; seedM:cpd27914), CH3O*, charge 0, SMILES [*]C([H])([H])O[H]
- NAD(P)H (MNXM162231; metacycM:NADH-P-OR-NOP), C21H26N7O14P2*, charge -2, SMILES [*]O[C@@H]1[C@H](O)[C@@H](COP(=O)([O-])OP(=O)([O-])OC[C@H]2O[C@@H](N3C=CCC(C(N)=O)=C3)[C@H](O)[C@@H]2O)O[C@H]1N1C=NC2=C1N=CN=C2N
- a fatty aldehyde (MNXM53135; chebi:35746), CHO*, charge 0, SMILES [*]C=O
EC numbers: 1.1.1.2 (alcohol dehydrogenase (NADP(+)))

The same reaction in each source database:
- ModelSEED rxn28151 (RXN-1024.c): H+ + Fatty-Aldehydes + NADH-P-OR-NOP = NAD-P-OR-NOP + Primary-Alcohols
